Reaction: 1,2-Diacyl-sn-glycerol(16:1(9Z)/20:4(5Z,8Z,11Z,14Z)) + Phosphatidylcholine(16:1(9Z)/16:1(9Z)) = 1-16:1(9Z)-2-lysophosphatidylcholine + Triacylglycerol (16:1(9Z)/20:4(5Z,8Z,11Z,14Z)/16:1(9Z))
Not balanced or not checked.
Compounds:
- 1,2-Diacyl-sn-glycerol(16:1(9Z)/20:4(5Z,8Z,11Z,14Z)) (MNXM1091528; biggM:12dgr1619Z204n6)
- Phosphatidylcholine(16:1(9Z)/16:1(9Z)) (MNXM1093732; biggM:pc161)
- 1-16:1(9Z)-2-lysophosphatidylcholine (MNXM1091650; biggM:1agpc161)
- Triacylglycerol (16:1(9Z)/20:4(5Z,8Z,11Z,14Z)/16:1(9Z)) (MNXM1094200; biggM:tag1619Z204n61619Z)

The same reaction in each source database:
- BiGG: 1-16:1(9Z)-2-lysophosphatidylcholine + Triacylglycerol (16:1(9Z)/20:4(5Z,8Z,11Z,14Z)/16:1(9Z)) = Phosphatidylcholine(16:1(9Z)/16:1(9Z)) + 1,2-Diacyl-sn-glycerol(16:1(9Z)/20:4(5Z,8Z,11Z,14Z))

Names: Phospholipid: diacylglycerol acyltransferase (16:1(9Z)/20:4(5Z,8Z,11Z,14Z)/16:1(9Z))

Source identifiers: BiGG PLDAGAT_HDE_ARA_HDE_PC_3_c
MetaNetX MNXR161198
